L-methionine biosynthesis via de novo pathway in Clostridium tetani (strain Massachusetts / E88)

Class: Amino-acid biosynthesis

Sub-pathway: O-acetyl-L-homoserine from L-homoserine
Step 1 of 1: Homoserine O-acetyltransferase, gene metAA (CTC_01152), UniProt Q895W4, EC 2.3.1.31
  L-homoserine + acetyl-CoA = O-acetyl-L-homoserine + CoA [RHEA:13701]
  Location: Cytoplasm
  Evidence for the pathway: by sequence model
